Pathway figure: Schematic representation of the proteins involved in the denitrification pathway
Paper: Mobilization of Iron Stored in Bacterioferritin Is Required for Metabolic Homeostasis in Pseudomonas aeruginosa. Achala N. D. Punchi Hewage, et al. Pathogens. 2020 Dec;9(12):980. PMC7760384, F10

Caption: (A) Schematic representation of the proteins involved in the denitrification pathway. The relative abundances (Δbfd/wt) of each of the proteins in the pathway are color coded according to the log2FC scale; proteins that require iron to function are encased. The conditions that activate expression of the regulatory proteins Anr, Dnr, NarXL and RpoS are in gray; the segmented arrows indicate which proteins are transcribed in response to each of the regulatory proteins. The preparation of this scheme was aided significantly by ref. []. (B) Proteins coded by genes expected to be transcriptionally activated by Anr are depleted in the Δbfd cells, despite enrichment of Anr.
